Phenylurea Compounds
Cavia porcellus, Comparative Toxicogenomics Database, MeSH D010671

Interactions in context:
- Phenylurea Compounds analog binds to and results in decreased activity of AHR protein (PMID 16788953)
- Phenylurea Compounds analog binds to and results in increased activity of AHR protein (PMID 16788953)
- Phenylurea Compounds analog inhibits the reaction [Tetrachlorodibenzodioxin binds to and results in increased activity of AHR protein] (PMID 16788953)
